TYROBP: pathway-derived functional interactions
Reactome functional interaction network. Organism: Homo sapiens.

TYROBP acts on [catalysis] BTK, GRAP2, GRB2, LAT, LCP2, PLCG1, PLCG2, SHC1, SOS1, VAV2, VAV3.
TYROBP is acted on by [catalysis, same complex, shared input] FYN, LCK.
TYROBP is acted on by [expression control] CTCF.
TYROBP is functionally linked, without direction, to [same complex, shared input] B2M, CD300E, CD300LB, CLEC5A, HLA-B, HLA-C, HLA-E, KIR2DS2, KIR2DS4, KIR2DS5, KIR3DS1, KLRC2, KLRD1, KLRK1, NCR2, PIK3CA, PIK3CB, PIK3R1, PIK3R2, SEMA6D, SIGLEC14, SIGLEC15, SIGLEC16, SIRPB1, SYK, TREM1, TREM2.
TYROBP is functionally linked, without direction, to [same complex] KIR2DS1, PLXNA1.